Relations of Homo sapiens COQ7 in HumanCyc, through Pathway Commons
These relations were computed from reaction records, so a cited paper may support only one of the underlying steps.

COQ7 catalyses a step that follows the step catalysed by ACOX2 [PMID 8387517, 10501970]; AKR1D1 [PMID 10501970]; AOX1 [PMID 10501970]; BZW1 [PMID 10501970]; CHDH [PMID 10501970, 23906661]; COX15 [PMID 10501970, 12474143]; D2HGDH [PMID 10501970, 15070399]; GTPBP3 [PMID 10501970, 12011058, 12370316]; HAO1 [PMID 10501970]; L2HGDH [PMID 10501970]; MTO1 [PMID 10501970, 12011058, 12370316]; RETSAT [PMID 10501970].
COQ7 catalyses a step that precedes the step catalysed by ACOX2 [PMID 8387517, 10501970]; AKR1D1 [PMID 10501970]; AOX1 [PMID 10501970]; BZW1 [PMID 10501970]; CHDH [PMID 10501970, 23906661]; COX15 [PMID 10501970, 12474143]; D2HGDH [PMID 10501970, 15070399]; GTPBP3 [PMID 10501970, 12011058, 12370316]; HAO1 [PMID 10501970]; L2HGDH [PMID 10501970]; MTO1 [PMID 10501970, 12011058, 12370316]; RETSAT [PMID 10501970].